Melatonin (part 1 of 5)
Rattus norvegicus, Comparative Toxicogenomics Database, MeSH D008550

Melatonin results in decreased expression of protein:
- Bax, Casp3, Pawr (PMID 15964511)
- Esr1, Esr2 (PMID 23591044)
- Agt (PMID 19018803)
- Lep (PMID 19028472)
- Nes (PMID 16369854)
- Tfrc (PMID 17091493)

Melatonin results in increased expression of mRNA:
- Cat, Gpx1, Sod1, Sod2 (PMID 15589378)
- Amh, Gnrhr (PMID 33967032)
- Bax (PMID 16499559)
- Nos2 (PMID 12074098)
- S100g (PMID 20041988)

Melatonin results in increased expression of protein:
- Hmox1, Nfe2l2, Nqo1 (PMID 20433640)
- Ar, Mtnr1a (PMID 23591044)
- Casp3 (PMID 31967703)
- Mtnr1b (PMID 28238930)
- S100g (PMID 20041988)
- Tf (PMID 18571630)

Melatonin results in decreased expression of mRNA:
- Gsr, Hmox1, Hmox2, Nos2 (PMID 21442002)
- Bcl2 (PMID 16499559)
- Esr1 (PMID 16051031)
- Nos1 (PMID 16948784)
- Tfrc (PMID 17091493)

Melatonin results in decreased activity of protein:
- Casp3 (PMID 18571630)
- Cat (PMID 12823611)
- Cyp19a1 (PMID 16080194)

Melatonin results in increased secretion of protein:
- Amy2a3, Cck (PMID 15009505)

Melatonin affects the expression of mRNA:
- Cry2, Per2 (PMID 21442002)

Melatonin results in increased activity of protein:
- G6pd (PMID 16224550)
- Gsr (PMID 12823611)

Melatonin results in increased expression of:
- Gast (PMID 12074098)

Melatonin results in decreased expression of protein alternative form:
- Pgr (PMID 23591044)

Interactions in context:
- Melatonin inhibits the reaction [Methamphetamine results in decreased expression of ABCB1 protein] (PMID 28223141)
- Melatonin inhibits the reaction [Cisplatin results in decreased expression of ACADM mRNA] (PMID 36006825)
- Melatonin inhibits the reaction [Cisplatin results in decreased expression of ACAT1 mRNA] (PMID 36006825)
- Melatonin inhibits the reaction [Aluminum Chloride results in increased expression of ACHE protein] (PMID 35526705)
- Melatonin inhibits the reaction [Cadmium results in decreased expression of ACHE] (PMID 22013727)
- Melatonin inhibits the reaction [Dexamethasone results in decreased activity of ACHE protein] (PMID 21986892)
- Melatonin inhibits the reaction [Dexamethasone results in increased activity of ACHE protein] (PMID 21986892)
- Melatonin inhibits the reaction [[Dietary Fats co-treated with Ethanol] results in increased expression of ACHE protein] (PMID 30372842)
- Melatonin inhibits the reaction [Dietary Fats results in increased expression of ACHE protein] (PMID 30372842)
- Melatonin inhibits the reaction [Ethanol results in increased expression of ACHE protein] (PMID 30372842)
- Melatonin inhibits the reaction [Streptozocin results in increased activity of ACHE protein] (PMID 19705549)
- Melatonin promotes the reaction [Zinc Sulfate inhibits the reaction [Aluminum Chloride results in increased expression of ACHE protein]] (PMID 35526705)
- Zinc Sulfate promotes the reaction [Melatonin inhibits the reaction [Aluminum Chloride results in increased expression of ACHE protein]] (PMID 35526705)
- Melatonin inhibits the reaction [Doxorubicin results in increased expression of ACSL4 protein] (PMID 35093381)
- Verteporfin inhibits the reaction [Melatonin inhibits the reaction [Doxorubicin results in increased expression of ACSL4 protein]] (PMID 35093381)
- YAP1 protein affects the reaction [Melatonin inhibits the reaction [Doxorubicin results in increased expression of ACSL4 protein]] (PMID 35093381)
- Melatonin inhibits the reaction [Cisplatin results in decreased expression of ACSM2 mRNA] (PMID 36006825)
- Melatonin inhibits the reaction [Carbon Tetrachloride results in increased expression of ACTA2 protein] (PMID 26882442)
- Melatonin inhibits the reaction [Galactose results in increased expression of AIF1 protein] (PMID 34673010)
- Melatonin inhibits the reaction [[Diethylnitrosamine co-treated with oxfendazole] results in increased expression of AKR7A3 mRNA] (PMID 20033131)
- [Melatonin co-treated with Folic Acid] inhibits the reaction [Carbon Tetrachloride results in increased expression of AKT1 mRNA] (PMID 23374533)
- Melatonin inhibits the reaction [Carbon Tetrachloride results in increased expression of AKT1 mRNA] (PMID 23374533)
- Melatonin inhibits the reaction [Doxorubicin results in decreased expression of ALB protein] (PMID 16652224)
- Melatonin inhibits the reaction [Monocrotaline results in decreased expression of ALB protein] (PMID 37350538)
- Melatonin inhibits the reaction [Cadmium Chloride results in decreased activity of ALPL protein] (PMID 31809235)
- Melatonin inhibits the reaction [Cadmium Chloride results in decreased expression of ALPL mRNA] (PMID 31809235)
- Melatonin inhibits the reaction [Capecitabine results in increased expression of ALPL protein] (PMID 38179616)
- bisphenol A inhibits the reaction [Melatonin results in increased expression of AMH mRNA] (PMID 33967032)
- Melatonin inhibits the reaction [Cyclophosphamide results in decreased expression of AMH protein] (PMID 36154502)
- Capsaicin inhibits the reaction [Melatonin results in increased secretion of AMY2A3 protein] (PMID 15009505)
- Devazepide inhibits the reaction [Melatonin results in increased secretion of AMY2A3 protein] (PMID 15009505)
- tarazepide inhibits the reaction [Melatonin results in increased secretion of AMY2A3 protein] (PMID 15009505)
- Melatonin inhibits the reaction [Aluminum Chloride results in increased expression of APP protein] (PMID 33130240, 35526705)
- Melatonin inhibits the reaction [Aluminum Chloride results in increased expression of APP protein modified form] (PMID 35526705)
- Melatonin inhibits the reaction [[Aluminum Chloride results in increased expression of APP protein] which results in increased abundance of amyloid beta-protein (1-42)] (PMID 33130240)
- Melatonin promotes the reaction [Zinc Sulfate inhibits the reaction [Aluminum Chloride results in increased expression of APP protein]] (PMID 35526705)
- Melatonin promotes the reaction [Zinc Sulfate inhibits the reaction [Aluminum Chloride results in increased expression of APP protein modified form]] (PMID 35526705)
- Zinc Sulfate promotes the reaction [Melatonin inhibits the reaction [Aluminum Chloride results in increased expression of APP protein]] (PMID 35526705)
- Zinc Sulfate promotes the reaction [Melatonin inhibits the reaction [Aluminum Chloride results in increased expression of APP protein modified form]] (PMID 35526705)
- Ethanol inhibits the reaction [Melatonin results in increased expression of AR protein] (PMID 23591044)
- [Melatonin co-treated with Ethanol] results in increased expression of AR protein (PMID 23591044)
- Melatonin inhibits the reaction [decabromobiphenyl ether results in decreased expression of ARC mRNA] (PMID 39788477)
- Melatonin inhibits the reaction [decabromobiphenyl ether results in decreased expression of ARG1 mRNA] (PMID 36566971)
- Melatonin inhibits the reaction [decabromobiphenyl ether results in decreased secretion of ARG1 protein] (PMID 36566971)
- Melatonin inhibits the reaction [sodium arsenite results in increased expression of ATF4 protein] (PMID 17645694)
- Melatonin inhibits the reaction [Methamphetamine results in increased expression of ATF6 protein] (PMID 28070110)
- Melatonin inhibits the reaction [sodium arsenite results in increased activity of ATF6 protein] (PMID 18715270)
- Melatonin inhibits the reaction [Aluminum Chloride results in increased expression of BACE1 protein] (PMID 33130240)
- Melatonin inhibits the reaction [Indomethacin results in increased expression of BAK1 mRNA] (PMID 19220725)
- Melatonin inhibits the reaction [Cisplatin results in increased cleavage of BAX protein] (PMID 36006825)
- Melatonin inhibits the reaction [Cyclophosphamide results in increased expression of BAX protein] (PMID 36154502)
- Melatonin inhibits the reaction [Doxorubicin results in increased expression of BAX protein] (PMID 35093381)
- Melatonin inhibits the reaction [Galactose results in increased expression of BAX protein] (PMID 34673010)
- Melatonin inhibits the reaction [Gentamicins results in increased expression of BAX protein] (PMID 22526374)
- Melatonin inhibits the reaction [Hydrogen Peroxide results in increased expression of BAX protein] (PMID 15683462, 20041988)
- Melatonin inhibits the reaction [Indomethacin affects the localization of BAX protein] (PMID 19220725)
- Melatonin inhibits the reaction [Indomethacin results in increased expression of BAX mRNA] (PMID 19220725)
- Melatonin inhibits the reaction [Methionine results in increased expression of BAX protein] (PMID 16213988)
- Verteporfin inhibits the reaction [Melatonin inhibits the reaction [Doxorubicin results in increased expression of BAX protein]] (PMID 35093381)
- YAP1 protein affects the reaction [Melatonin inhibits the reaction [Doxorubicin results in increased expression of BAX protein]] (PMID 35093381)
- Melatonin inhibits the reaction [Cyclophosphamide results in decreased expression of BCL2 protein] (PMID 36154502)
- Melatonin inhibits the reaction [decamethrin results in decreased expression of BCL2 protein] (PMID 18724894)
- Melatonin inhibits the reaction [Doxorubicin results in decreased expression of BCL2 protein] (PMID 35093381)
- Melatonin inhibits the reaction [Galactose results in decreased expression of BCL2 protein] (PMID 34673010)
- Melatonin inhibits the reaction [Hydrogen Peroxide results in decreased expression of BCL2 protein] (PMID 20041988)
- Melatonin inhibits the reaction [Indomethacin results in decreased expression of BCL2 mRNA] (PMID 19220725)
- Melatonin inhibits the reaction [Methionine results in decreased expression of BCL2 protein] (PMID 16213988)
- Melatonin inhibits the reaction [sodium arsenite results in increased activity of BCL2 protein] (PMID 18715270)
- Melatonin inhibits the reaction [sodium arsenite results in increased expression of BCL2 protein] (PMID 17645694)
- [Puromycin Aminonucleoside co-treated with Melatonin] results in increased expression of BCL2 protein (PMID 14993511)
- Verteporfin inhibits the reaction [Melatonin inhibits the reaction [Doxorubicin results in decreased expression of BCL2 protein]] (PMID 35093381)
- YAP1 protein affects the reaction [Melatonin inhibits the reaction [Doxorubicin results in decreased expression of BCL2 protein]] (PMID 35093381)
- Melatonin inhibits the reaction [Indomethacin results in decreased expression of BCL2L1 mRNA] (PMID 19220725)
- Melatonin inhibits the reaction [Cisplatin results in decreased expression of BDH2 mRNA] (PMID 36006825)
- Melatonin inhibits the reaction [Aluminum Chloride results in decreased expression of BDNF protein] (PMID 35526705)
- Melatonin inhibits the reaction [decabromobiphenyl ether results in decreased expression of BDNF mRNA] (PMID 39788477)
- Melatonin inhibits the reaction [decabromobiphenyl ether results in decreased expression of BDNF protein] (PMID 39788477)
- Melatonin inhibits the reaction [[Dietary Fats co-treated with Ethanol] results in decreased expression of BDNF mRNA] (PMID 30372842)
- Melatonin inhibits the reaction [Dietary Fats results in decreased expression of BDNF mRNA] (PMID 30372842)
- Melatonin inhibits the reaction [Ethanol results in decreased expression of BDNF mRNA] (PMID 30372842)
- Melatonin promotes the reaction [Zinc Sulfate inhibits the reaction [Aluminum Chloride results in decreased expression of BDNF protein]] (PMID 35526705)
- Zinc Sulfate promotes the reaction [Melatonin inhibits the reaction [Aluminum Chloride results in decreased expression of BDNF protein]] (PMID 35526705)
- Melatonin inhibits the reaction [[sodium arsenite results in increased abundance of Arsenic] which results in increased expression of BECN1 protein] (PMID 35598369, 38229313)
- Melatonin inhibits the reaction [Cadmium Chloride results in decreased expression of BGLAP mRNA] (PMID 31809235)
- Melatonin inhibits the reaction [Cadmium Chloride results in decreased secretion of BGLAP protein] (PMID 31809235)
- Melatonin inhibits the reaction [[sodium arsenite results in increased abundance of Arsenic] which results in decreased expression of BIRC5 protein] (PMID 38229313)
- Melatonin affects the reaction [Rotenone affects the expression of BMAL1 mRNA] (PMID 25430725)
- Melatonin inhibits the reaction [Cadmium Chloride affects the expression of BMAL1] (PMID 23085516)
- Melatonin inhibits the reaction [[sodium arsenite results in increased abundance of Arsenic] which results in increased expression of BNIP3 protein] (PMID 35598369)
- Melatonin inhibits the reaction [decabromobiphenyl ether results in decreased phosphorylation of CAMK2A protein] (PMID 39788477)
- Melatonin inhibits the reaction [decabromobiphenyl ether results in decreased expression of CAMK2G protein] (PMID 39788477)
- Melatonin inhibits the reaction [decabromobiphenyl ether results in increased expression of CAMK2G mRNA] (PMID 39788477)
- Melatonin inhibits the reaction [decabromobiphenyl ether results in decreased phosphorylation of CAMK4 protein] (PMID 39788477)
- Melatonin inhibits the reaction [[Dietary Fats co-treated with Ethanol] results in increased expression of CAPN1 mRNA] (PMID 30372842)
- [Melatonin co-treated with Aluminum Chloride] results in decreased expression of CASP12 protein (PMID 33130240)
- Melatonin inhibits the reaction [Galactose results in increased expression of CASP12 protein] (PMID 34673010)
- Melatonin inhibits the reaction [Methamphetamine results in increased cleavage of CASP12 protein] (PMID 28070110)
- Melatonin inhibits the reaction [sodium arsenite results in decreased expression of CASP12 protein] (PMID 17645694)
- Melatonin inhibits the reaction [sodium arsenite results in increased activity of CASP12 protein] (PMID 18715270)
- [Melatonin co-treated with Thioacetamide] results in increased expression of CASP3 protein (PMID 31967703)
- Melatonin inhibits the reaction [Aluminum Chloride results in increased expression of CASP3 protein] (PMID 35526705)
- Melatonin inhibits the reaction [bisphenol A results in increased activity of CASP3 protein] (PMID 25454643)
- Melatonin inhibits the reaction [Cisplatin results in increased cleavage of CASP3 protein] (PMID 36006825)
- Melatonin inhibits the reaction [[Dietary Fats co-treated with Ethanol] results in increased expression of CASP3 mRNA] (PMID 30372842)
- Melatonin inhibits the reaction [Dietary Fats results in increased expression of CASP3 mRNA] (PMID 30372842)
- Melatonin inhibits the reaction [Doxorubicin results in increased expression of CASP3 protein modified form] (PMID 29966675)
- Melatonin inhibits the reaction [Ethanol results in increased expression of CASP3 mRNA] (PMID 30372842)
- Melatonin inhibits the reaction [Galactose results in increased expression of CASP3 protein] (PMID 34673010)
- Melatonin inhibits the reaction [Gentamicins results in increased cleavage of CASP3 protein] (PMID 22526374)
- Melatonin inhibits the reaction [Hydrogen Peroxide results in increased activity of CASP3 protein] (PMID 15683462)
- Melatonin inhibits the reaction [Indomethacin results in increased activity of CASP3 protein] (PMID 19220725)
- Melatonin inhibits the reaction [Methotrexate results in increased expression of and results in increased cleavage of CASP3 protein] (PMID 36890697)
- Melatonin inhibits the reaction [[sodium arsenite results in increased abundance of Arsenic] which results in increased cleavage of CASP3 protein] (PMID 38229313)
- Melatonin inhibits the reaction [[sodium arsenite results in increased abundance of Arsenic] which results in increased expression of and results in increased cleavage of CASP3 protein] (PMID 35598369)
- Melatonin inhibits the reaction [sodium arsenite results in increased activity of CASP3 protein] (PMID 17645694, 18715270)
- Melatonin inhibits the reaction [Tenofovir results in increased expression of and results in increased activity of CASP3 protein] (PMID 33146023)
- Melatonin promotes the reaction [Zinc Sulfate inhibits the reaction [Aluminum Chloride results in increased expression of CASP3 protein]] (PMID 35526705)
- Zinc Sulfate promotes the reaction [Melatonin inhibits the reaction [Aluminum Chloride results in increased expression of CASP3 protein]] (PMID 35526705)
- Melatonin inhibits the reaction [bisphenol A results in increased activity of CASP8 protein] (PMID 25454643)
- Melatonin inhibits the reaction [Cisplatin results in increased cleavage of CASP9 protein] (PMID 36006825)
- Melatonin inhibits the reaction [Doxorubicin results in decreased expression of and results in increased cleavage of CASP9 protein] (PMID 35093381)
- Melatonin inhibits the reaction [Indomethacin results in increased activity of CASP9 protein] (PMID 19220725)
- Melatonin inhibits the reaction [Tenofovir results in increased expression of CASP9 protein] (PMID 33146023)
- Verteporfin inhibits the reaction [Melatonin inhibits the reaction [Doxorubicin results in decreased expression of and results in increased cleavage of CASP9 protein]] (PMID 35093381)
- YAP1 protein affects the reaction [Melatonin inhibits the reaction [Doxorubicin results in decreased expression of and results in increased cleavage of CASP9 protein]] (PMID 35093381)
- [aluminum lactate co-treated with Melatonin] results in increased activity of CAT mRNA (PMID 15589378)
- [aluminum lactate co-treated with Melatonin] results in increased activity of CAT protein (PMID 15589378)
- [Melatonin co-treated with aluminum lactate] results in increased expression of CAT mRNA (PMID 16098089)
- [Melatonin co-treated with Folic Acid] inhibits the reaction [Carbon Tetrachloride results in decreased activity of CAT protein] (PMID 23374533)
- Melatonin inhibits the reaction [aluminum lactate results in decreased activity of CAT protein] (PMID 19539013)
- Melatonin inhibits the reaction [aluminum lactate results in increased activity of CAT protein] (PMID 12823611)
- Melatonin inhibits the reaction [Cadmium results in decreased expression of CAT] (PMID 22013727)
- Melatonin inhibits the reaction [Carbon Tetrachloride results in decreased activity of CAT protein] (PMID 23374533)
- Melatonin inhibits the reaction [Doxorubicin results in increased activity of CAT protein] (PMID 20556922)
- Melatonin inhibits the reaction [Gentamicins results in decreased activity of CAT protein] (PMID 22526374)
- Melatonin inhibits the reaction [Indomethacin results in decreased expression of CAT protein] (PMID 12500499)
- Melatonin inhibits the reaction [Ketorolac Tromethamine results in increased activity of CAT protein] (PMID 37348669)
- Melatonin inhibits the reaction [Potassium Dichromate results in decreased activity of CAT protein] (PMID 9194422)
- Melatonin inhibits the reaction [Propoxur results in decreased activity of CAT protein] (PMID 24733834)
- Melatonin inhibits the reaction [sodium arsenite results in decreased activity of CAT protein] (PMID 16931443, 24318767)
- Melatonin inhibits the reaction [[sodium arsenite results in increased abundance of Arsenic] which results in decreased activity of CAT protein] (PMID 38229313)
- Melatonin inhibits the reaction [Streptozocin results in decreased activity of CAT protein] (PMID 26286521)
- Melatonin inhibits the reaction [Cyclophosphamide results in decreased expression of CCN1 mRNA] (PMID 36154502)
- Melatonin inhibits the reaction [Cyclophosphamide results in decreased expression of CCN1 protein] (PMID 36154502)
- Melatonin inhibits the reaction [Cyclophosphamide results in decreased expression of CCN2 mRNA] (PMID 36154502)
- Melatonin inhibits the reaction [Cyclophosphamide results in decreased expression of CCN2 protein] (PMID 36154502)
- Melatonin inhibits the reaction [tetrachlorobenzoquinone results in increased expression of CD14 protein] (PMID 28238930)
- Melatonin inhibits the reaction [TLR4 protein promotes the reaction [MYD88 protein binds to LY96 protein binds to CD14 protein]] (PMID 28238930)
- Melatonin inhibits the reaction [Galactose results in increased expression of CDKN2A protein] (PMID 34673010)
- Melatonin inhibits the reaction [Chlorodiphenyl (54% Chlorine) results in decreased activity of CKB protein] (PMID 19389042)
- Melatonin inhibits the reaction [Cadmium Chloride affects the expression of CLOCK] (PMID 23085516)
- Melatonin inhibits the reaction [decabromobiphenyl ether results in decreased expression of CREB1 protein] (PMID 39788477)
- Melatonin affects the reaction [Cadmium Chloride affects the expression of CRY1] (PMID 23085516)
- Melatonin affects the reaction [Rotenone affects the expression of CRY1 mRNA] (PMID 25430725)
- Melatonin affects the reaction [Cadmium Chloride affects the expression of CRY2] (PMID 23085516)
- Melatonin affects the reaction [Rotenone affects the expression of CRY2 mRNA] (PMID 25430725)
- Melatonin inhibits the reaction [Aluminum Chloride results in decreased expression of CTNNB1 protein] (PMID 35526705)
- Melatonin inhibits the reaction [Cadmium Chloride results in decreased expression of CTNNB1 protein] (PMID 31809235)
- Melatonin inhibits the reaction [Galactose results in increased expression of CYBB protein] (PMID 34673010)
- Melatonin inhibits the reaction [[Diethylnitrosamine co-treated with oxfendazole] results in increased expression of CYP1A1 mRNA] (PMID 20033131)
- [Diethylnitrosamine co-treated with oxfendazole co-treated with Melatonin] results in increased expression of CYP1A2 mRNA (PMID 20033131)
- Melatonin inhibits the reaction [[Diethylnitrosamine co-treated with oxfendazole] results in increased expression of CYP2B2 mRNA] (PMID 20033131)
- Melatonin inhibits the reaction [Benzene results in increased activity of CYP2E1 protein] (PMID 20338863)
- Melatonin inhibits the reaction [Methotrexate results in decreased expression of DDAH1 protein] (PMID 36890697)
- Melatonin inhibits the reaction [Methotrexate results in decreased expression of DDAH2 protein] (PMID 36890697)
- Melatonin inhibits the reaction [Aluminum Chloride results in increased expression of DDIT3 protein] (PMID 33130240)
- Melatonin inhibits the reaction [Galactose results in increased expression of DDIT3 protein] (PMID 34673010)
- Melatonin inhibits the reaction [Methamphetamine results in increased expression of DDIT3 protein] (PMID 28070110)
- Melatonin inhibits the reaction [sodium arsenite results in increased activity of DDIT3 protein] (PMID 18715270)
- Melatonin inhibits the reaction [decabromobiphenyl ether results in decreased expression of DLG4 protein] (PMID 39788477)
- Melatonin inhibits the reaction [Carbon Tetrachloride results in decreased expression of DNM1L protein] (PMID 26882442)
- Melatonin inhibits the reaction [Doxorubicin results in increased expression of DNM1L protein] (PMID 29966675)
- Melatonin inhibits the reaction [Rotenone results in increased expression of DRD2 protein] (PMID 18289173)
- Melatonin inhibits the reaction [Cisplatin results in decreased expression of ECHS1 mRNA] (PMID 36006825)
- Melatonin inhibits the reaction [Galactose results in increased phosphorylation of EIF2AK3 protein] (PMID 34673010)
- Melatonin inhibits the reaction [Methamphetamine results in increased expression of EIF2AK3 protein modified form] (PMID 28070110)
- Melatonin inhibits the reaction [Methamphetamine results in increased phosphorylation of EIF2S1 protein] (PMID 28070110)
- Melatonin inhibits the reaction [sodium arsenite results in increased expression of EPO protein] (PMID 37624196)
- Melatonin inhibits the reaction [sodium arsenite results in decreased expression of EPOR protein] (PMID 37624196)
- Melatonin inhibits the reaction [Methamphetamine results in increased expression of ERN1 protein modified form] (PMID 28070110)
- Melatonin promotes the reaction [Cyclosporine results in increased expression of ERN1 protein] (PMID 20136702)
- [Ethanol co-treated with Melatonin] results in decreased expression of ESR1 protein (PMID 23591044)
- [Ethanol co-treated with Melatonin] results in increased expression of ESR1 protein (PMID 23591044)
- Melatonin promotes the reaction [Alitretinoin results in decreased expression of ESR1 mRNA] (PMID 16051031)
- Ethanol inhibits the reaction [Melatonin results in decreased expression of ESR2 protein] (PMID 23591044)
- [Melatonin co-treated with Ethanol] results in increased expression of ESR2 protein (PMID 23591044)
- Melatonin inhibits the reaction [Ethanol results in decreased expression of ESR2 protein] (PMID 23591044)
- Melatonin inhibits the reaction [bisphenol A results in increased expression of FAS protein] (PMID 25454643)
- Melatonin inhibits the reaction [Puromycin Aminonucleoside results in increased expression of FAS protein] (PMID 14993511)
- Melatonin inhibits the reaction [Puromycin Aminonucleoside results in increased expression of FASLG protein] (PMID 14993511)
- Melatonin inhibits the reaction [sodium arsenite results in increased expression of FBXO32 protein] (PMID 37624196)
- Melatonin inhibits the reaction [1-Methyl-4-phenylpyridinium results in decreased expression of FGF9 mRNA] (PMID 19476551)
- Melatonin inhibits the reaction [1-Methyl-4-phenylpyridinium results in decreased expression of FGF9 protein] (PMID 19476551)
- Melatonin inhibits the reaction [Doxorubicin results in increased expression of FIS1 protein] (PMID 29966675)
- Melatonin inhibits the reaction [manganese chloride results in increased expression of and results in increased secretion of FN1 protein] (PMID 19524604)
- Melatonin inhibits the reaction [manganese chloride results in increased expression of FN1 mRNA] (PMID 19524604)
- Melatonin inhibits the reaction [Capsaicin results in increased expression of FOS protein] (PMID 19172228)
- Melatonin inhibits the reaction [decabromobiphenyl ether results in decreased expression of FOS mRNA] (PMID 39788477)
- Melatonin inhibits the reaction [tetrachlorobenzoquinone results in increased expression of and affects the localization of FOS protein] (PMID 28238930)
- Melatonin inhibits the reaction [Cyclophosphamide results in increased expression of FSHB protein] (PMID 36154502)
